KCNE1 (potassium voltage-gated channel, Isk-related family, member 1)
Signalling relations curated in SPIKE. Organism: Homo sapiens.

Downstream: KCNE1 activates (+) KCNQ4 [Seebohm 2005, PMID 16301825]
Interacts with: KCNQ1 [PMID 16914890]